YMR090W (SGD:S000004696)
GO-CAM causal activity model. Organism: Saccharomyces cerevisiae S288C.

Annotated activities:
- YMR090W has no recorded molecular function [no data found: GO_REF:0000015]
- YMR090W has no recorded biological process [no data found: GO_REF:0000015]
Other statements:
- YMR090W (located in cytoplasm) [high throughput direct assay: PMID 14562095]